MSC3 (SGD:S000004209)
GO-CAM causal activity model. Organism: Saccharomyces cerevisiae S288C.

Annotated activities:
- MSC3 has no recorded molecular function [no data found: GO_REF:0000015]
- MSC3 acts in reciprocal meiotic recombination [mutant phenotype: PMID 10511544]
Other statements:
- MSC3 has no recorded location [no data found: GO_REF:0000015]